A compound

[Properties]
  Formula: C16H12ClF4N3O4
  Exact mass: 421.0452
  Mol weight: 421.7308

[Classification]
  Pesticides > Pesticides > Plant growth regulators > Growth inhibitors / retardants

The compound described above: Flumetralin
KEGG compound C18849

[Cross-references]
  CAS: 62924-70-3
  PubChem: 124489521
  ChEBI: 82008
